IRC10 (SGD:S000005375)
Organism: Saccharomyces cerevisiae S288C
Type: Gene Ontology causal activity model

Annotated activities:
- IRC10 has no recorded biological process [GO_REF:0000015]
- IRC10 has no recorded molecular function [GO_REF:0000015]
Other statements:
- IRC10 (located in prospore membrane leading edge) [PMID 24390141]